EIF4G3 (eukaryotic translation initiation factor 4 gamma, 3)
Signalling relations curated in SPIKE. Organism: Homo sapiens.

Upstream: CASP3 inhibits (-) EIF4G3 by proteolytic processing [Henis-Korenblit 2000, PMID 10611228] [Bushell 2000, PMID 10672017]
Downstream: EIF4G3 activates (+) protein translation [Bushell 2000, PMID 10672017] [Henis-Korenblit 2000, PMID 10611228]
Interacts with: MKNK1 [PMID 9878069]; EIF4E (IP) [PMID 16189514]; EIF4A2 (IP) [PMID 17353931]; NCBP1 (Y2H) [PMID 17145710]; EIF4A1 (Y2H) [PMID 17145710, 17353931]; PABPC1 [PMID 9857202]